The schematic aflatoxin biosynthetic pathway is presented
Current Understanding on Aflatoxin Biosynthesis and Future Perspective in Reducing Aflatoxin Contamination. Jiujiang Yu. Toxins (Basel). 2012 Nov;4(11):1024-1057. PMC3509697, F2

The schematic aflatoxin biosynthetic pathway is presented. The arrows indicate the pathway steps from previous precursor to the next intermediate towards the formation of aflatoxins. The abbreviations are shown on the right.
